Automatic matches of the figure's words to Homo sapiens gene names (unchecked): MCU, STOM, CAV2, CA1, BCR, DAO

Caption: Target genes that were significantly enriched in calcium signaling pathway. The red rectangles represent the target genes that are enriched in calcium signaling pathway. The figure was obtained by the Kanehisa Laboratories.
Paper: Identification of key miRNAs and genes associated with stomach adenocarcinoma from The Cancer Genome Atlas database. Jixi Liu, et al. FEBS Open Bio. 2018 Feb;8(2):279-294. PMC5794471, F4
Pathway figure: Calcium signaling pathway
